# Trimeric intracellular cation channel type B (gene TMEM38B, UniProt Q0VC58, BMDBP02664)

Organism: Bos taurus
Type: enzyme
General function: Involved in potassium channel activity
Specific function: Monovalent cation channel required for maintenance of rapid intracellular calcium release. May act as a potassium counter-ion channel that functions in synchronization with calcium release from intracellular stores.

## Associated metabolites
Potassium